Organism: Homo sapiens
Source: DisGeNet, disease

Members (5):
FLNA, KMT2D, MED12, RARA, SETD2

Category: Phyllodes Tumor